Long-day flowering time pathway
Arabidopsis thaliana pathway, WikiPathways WP622
Classified as: regulatory pathway

Flowering time in a plant is associated often with the property of when the plant flowers. However, this property is dependent on several components of the environment (light, photoperiod and temperature), gene regulation, and several biological processes besides the genetic makeup of the plant. The time taken by the plant to flower also depends on when the vegetative shoot apical meristem transitions into the reproductive shoot apical meristem. The correct timing and perception of the signal are essential to successful flower development in a timely manner. In Arabidopsis, the day length (photoperiod) can control several plant processes including the flowering time. Arabidopsis is a facultative long-day plant since its flowering is promoted by the long days (~16 hours light; 8 hours dark), and delayed, in short-day conditions (8 hours light, 16 hours dark). As compared to rice which is a short-day plant. Flowering in rice is induced by a short day length photoperiod.

Interactions:
- PHYA leads to (CCA1, TOC-1, LHY, ELF4, ELF3, LUX, PRR9, PRR7, GI)
- (CCA1, TOC-1, LHY, ELF4, ELF3, LUX, PRR9, PRR7, GI) leads to FKF1
- (CCA1, TOC-1, LHY, ELF4, ELF3, LUX, PRR9, PRR7, GI) leads to GI
- (CCA1, TOC-1, LHY, ELF4, ELF3, LUX, PRR9, PRR7, GI) leads to ELF3
- FKF1 leads to CO
- CO leads to FT
- CO leads to SOC1
- FT leads to SOC1
- GI -- FKF1
- GI leads to CO
- ELF3 -- PHYB
- ELF3 leads to CIRCADIAN CLOCK
- PHYB leads to (CCA1, TOC-1, LHY, ELF4, ELF3, LUX, PRR9, PRR7, GI)
- PHYD leads to CIRCADIAN CLOCK (CCA1, TOC-1, LHY)
- PHYE leads to CIRCADIAN CLOCK (CCA1, TOC-1, LHY)
- CRY1 leads to CIRCADIAN CLOCK (CCA1, TOC-1, LHY)
- CRY2 leads to (CCA1, TOC-1, LHY, ELF4, ELF3, LUX, PRR9, PRR7, GI)
- CRY2 leads to CO
- CRY2 inhibits ELF3:COP1 complex
- ELF3:COP1 complex inhibits GI
- PRR7 inhibits CCA1
- CCA1 inhibits TOC-1
- TOC-1 is converted to CCA1
- TOC-1 leads to GI
- GI inhibits TOC-1
- CK2 Casein Kinase Complex; beta subunit paralogs; alpha subunit paralogs (CK2 alpha A:CK2 alpha B:CK2B1:CK2 alpha C:CK2B4:CK2B2:CK2B3:CK2 alpha Cp complex) -- CCA1
- PIF6 -- TOC-1
- FRI leads to FLC
- FLC inhibits FT
- FLC inhibits SOC1
- COP1 inhibits CO
- COP1 -- ELF3
- Gibberellic Acid inhibits SPY
- SPY inhibits SOC1
- LD inhibits FLC
- FCA inhibits FLC
- PRR9 inhibits LHY
- LHY inhibits ELF3
- ELF3 inhibits PRR9

Also drawn, without a connecting line: LUX; ELF4

Genes and proteins (33): PHYA, CRY2, SOC1, CRY1, PHYB, PHYD, CO, PHYE, FT, GI, ELF3, FKF1, CCA1, PIF6, TOC-1, LHY, ELF4, CK2 alpha A, CK2 alpha B, CK2B1, CK2 alpha C, CK2B4, CK2B2, CK2B3, CK2 alpha Cp, COP1, FLC, FRI, FCA, SPY, LD, PRR9, PRR7

Metabolites: Gibberellic Acid (CAS 77-06-5)

Notes on components:
- GI: promotes flowering by acting upstream of CO (CONSTANS), FT (FLOWERING TIME) and SOC1 (SUPPRESSOR OF OVEREXPRESSION OF CO1)
- ELF3: EARLY FLOWERING 3 interacts with PHYB
- FKF1: FLAVIN-BINDING, KELCH REPEAT, F BOX 1 is clock-controlled and regulates transition to flowering.
- CCA1: CIRCADIAN CLOCK ASSOCIATED 1 is a transcriptional repressor and works similar to LHY in a regulatory feedback loop.
- PIF6: PHYTOCHROME INTERACTING FACTOR 6 is a Myc-related bHLH transcription factor and physically interacts with TOC1.
- TOC-1: TIMING OF CAB EXPRESSION 1 is involved in generating circadian rythm and shortens the span of circumnutation rate. TOC1 interacts with ZTL.
- LHY: LATE ELONGATED HYPOCOTYL 1 is a transcription factor involved in circadian rythm along with MYB transcription factor.
- ELF4: EARLY FLOWERING 4 controls circadian rhythms and flowering time
- CK2 alpha Cp: Found localized to plastid/chloroplast
- FLC: FLOWERING LOCUS C (FLC) is a transcription factor that functions as a repressor of floral transition and contributes to temperature compensation of the circadian clock. Its expression is downregulated during cold treatment.
- FRI: Loss of function of FRIGIDA (FRI) results in early flowering.
- FCA: It is an RNA-binding protein that promotes transition of vegetative meristem to reproductive mesitem and is involved in RNA-mediated chromatin silencing.
- SPY: SPINDLY (SPY) encodes for the enzyme N-acetyl glucosamine transferase that may glycosylate molecules involved in GA signaling. SPY acts as both a repressor of GA responses and as a positive regulation of cytokinin signalling. [imported from TAIR http://arabidopsis.org/servlets/TairObject?id=36698&type=locus]
- LD: LUMINIDEPENDENS (LD) is a positive regulator of flowering in the autonomous pathway. Its functional disruption results in delayed flowering.
Literature for components:
- CRY1: PMID 20202166
- CK2 alpha A: PMID 16926165
- CK2 alpha B: PMID 16926165
- CK2B1: PMID 16926165
- CK2 alpha C: PMID 16926165
- CK2B4: PMID 16926165
- CK2B2: PMID 16926165
- CK2B3: PMID 16926165
- CK2 alpha Cp: PMID 16926165
- COP1: PMID 19061637
References:
- Song X et al. (2009) Why does elevated CO2 affect time of flowering? An exploratory study using the photoperiodic flowering mutants of Arabidopsis thaliana. New Phytol. PMID 19121031
- Daniel X et al. (2004) CK2 phosphorylation of CCA1 is necessary for its circadian oscillator function in Arabidopsis. Proc Natl Acad Sci U S A. PMID 14978263
- Pruneda-Paz JL et al. (2009) A functional genomics approach reveals CHE as a component of the Arabidopsis circadian clock. Science. PMID 19286557
- Salinas P et al. (2006) An extensive survey of CK2 alpha and beta subunits in Arabidopsis: multiple isoforms exhibit differential subcellular localization. Plant Cell Physiol. PMID 16926165
- Tsuchida-Mayama T et al. (2010) Role of the phytochrome and cryptochrome signaling pathways in hypocotyl phototropism. Plant J. PMID 20202166
- Yu JW et al. (2008) COP1 and ELF3 control circadian function and photoperiodic flowering by regulating GI stability. Mol Cell. PMID 19061637